Candidate Homo sapiens genes, from OCR of the figure and alias matching: APC, LDHA, LRP6, LRP5

Caption: Relation between activated WNT/β-catenin pathway and Warburg effect in ASD. Mutations in ASD lead to activate the presence of WNT ligands. Then, WNT binds both Frizzled and LRP 5/6 receptors to phosphorylate the AXIN/APC/GSK-3β complex. Thus, β-catenin phosphorylation is stopped and this inhibits its degradation into the proteasome. β-catenin accumulates in the cytosol and translocates to the nucleus to bind the complex TCF/LEF co transcription factors. WNT target gene transcription is activated by nuclear β-catenin (PDK, c-Myc, cyclin D1, MCT-1). Glucose also activates the WNT signaling. MCT-1 favors lactate expulsion out of the cell. WNT/β-catenin pathway activates tyrosine kinase receptors (TKRs) activity. Activated PI3K/Akt pathway stimulates glucose metabolism. Akt-transformed cells protect against reactive oxygen species stress (ROS) by inducing HIF-1α, which suppresses glucose entry into the TCA cycle. Stimulation of HIF-1α activity activates the expression of the glycolytic enzymes (GLUT, HK, PKM2, LDH-A). Aerobic glycolysis is observed with the increase of lactate production and the decrease of mitochondrial respiration. HIF-1α induced PDK phosphorylates PDH, which resulting in cytosolic pyruvate being shunted into lactate by inducing LDH-A activation. PDK inhibits the PDH complex into the mitochondria, thus pyruvate cannot be fully converted into acetyl-CoA and enter the TCA cycle. c-Myc and cyclin D1 also stimulates LDH-A activity which converts cytosolic pyruvate into lactate. Activated PKM2 translocates to the nucleus to bind β-catenin and then to induce the expression of c-Myc
Paper: Warburg effect hypothesis in autism Spectrum disorders. Alexandre Vallée, et al. Mol Brain. 2018;11:1. PMC5753567, F1
Pathway figure: Relation between activated WNT/Beta-catenin pathway and Warburg effect in ASD
